EC 2.1.4.3: L-arginine:L-lysine amidinotransferase

Reaction catalysed:
- L-lysine + L-arginine = L-homoarginine + L-ornithine
Comments:
- The enzyme, characterized from the bacterium Pseudomonas savastanoi pv. phaseolicola, is involved in the biosynthesis of the toxin phaseolotoxin, a modified tripeptide that causes the 'halo blight' disease of beans.
Class: Transferases (EC 2.-.-.-) > Transferring one-carbon groups (EC 2.1.-.-) > Amidinotransferases (EC 2.1.4.-)
Rhea reactions: L-lysine + L-arginine = L-homoarginine + L-ornithine (RHEA:59240); L-canavanine + L-ornithine = L-canaline + L-arginine + H(+) (RHEA:62444)

Swiss-Prot proteins (1 in 1 organisms):
- Pseudomonas savastanoi pv. phaseolicola (Pseudomonas syringae pv. phaseolicola): amtA (Q9RBU1)
